Glycerophospholipid metabolism in Baumannia cicadellinicola subsp. Homalodisca coagulata

Class: Membrane lipid metabolism

Member: Glycerol-3-phosphate dehydrogenase [NAD(P)+], gene gpsA (BCI_0173), UniProt Q1LTT0, EC 1.1.1.94
  dihydroxyacetone phosphate + NADH + H(+) => sn-glycerol 3-phosphate + NAD(+) [RHEA:11092]
  dihydroxyacetone phosphate + NADPH + H(+) => sn-glycerol 3-phosphate + NADP(+) [RHEA:11096]
  Location: Cytoplasm
  Function: Catalyzes the reduction of the glycolytic intermediate dihydroxyacetone phosphate (DHAP) to sn-glycerol 3-phosphate (G3P), the key precursor for phospholipid synthesis.
  Evidence for the pathway: by sequence model
